Organism: Saccharomyces cerevisiae
Source: iPTMnet
Note: the organism is that of the substrates

Substrates (phosphorylation sites) (2):
- SLM1 (phosphatidylinositol 4,5-bisphosphate-binding protein): S157 (PhosphoGRID); S158 (PhosphoGRID); PMID 17563356, 21177495
- SVL3 (Svl3p): T665 (PhosphoGRID); PMID 21177495

Enzyme: PKH3
